chymostatin
Mus musculus, Comparative Toxicogenomics Database, MeSH C002101

Chymostatin results in decreased expression of protein modified form:
- Agt (PMID 18300870)
